Possible Homo sapiens genes, matched automatically to the figure's text: MT-CO2, TLR4, NFKB1, NFKB2, REL, RELA, RELB, IL18

Caption: A proposed signaling pathway involved in SeMet against ESBL E. coli-induced inflammation. Note that SeMet protects bMECs and macrophages against inflammation by inhibition of TLR4/NF-κB signaling pathway. Meanwhile, SeMet suppressed NF-κB pathway through SeS and inhibited NF-κB-reduced inflammation. Green arrow and red bar indicate stimulation and inhibition, respectively.
Paper: Selenomethionine Suppressed TLR4/NF-κB Pathway by Activating Selenoprotein S to Alleviate ESBL Escherichia coli-Induced Inflammation in Bovine Mammary Epithelial Cells and Macrophages. Cuicui Zhuang, et al. Front Microbiol. 2020;11:1461. PMC7360804, F9
Pathway figure: Proposed signaling pathway involved in SeMet against ESBL E
